ModelSEED biochemistry: compounds

1-O-(1Z-hexadecenyl)-2-(5-oxopentanoyl)-sn-glycero-3-phosphocholine (cpd38287): formula C29H56NO8P, charge 0; SMILES CCCCCCCCCCCCCC/C=C\OC[C@H](COP(=O)([O-])OCC[N+](C)(C)C)OC(=O)CCCC=O; InChIKey VPXCTMNAAMJRNF-HVHHJAFASA-N; synonyms 1-O-(1Z-hexadecenyl)-2-(5-oxopentanoyl)-sn-phosphatidylcholine; PC(O-16:1(1Z)/5-oxo-5:0); PC(P-16:0/5-oxo-5:0); ChEBI 142762; reaction: NADPH + H+ + 1-O-(1Z-hexadecenyl)-2-(5-oxopentanoyl)-sn-glycero-3-phosphocholine <=> NADP + 1-O-(1Z-hexadecenyl)-2-(5-hydroxypentanoyl)-sn-glycero-3-phosphocholine (rxn54546)
1-O-(1Z-hexadecenyl)-2-(5-hydroxypentanoyl)-sn-glycero-3-phosphocholine (cpd38288): formula C29H58NO8P, charge 0; SMILES CCCCCCCCCCCCCC/C=C\OC[C@H](COP(=O)([O-])OCC[N+](C)(C)C)OC(=O)CCCCO; InChIKey PADJCGGHQBZCRM-HVHHJAFASA-N; synonyms 1-O-(1Z-hexadecenyl)-2-(5-hydroxypentanoyl)-sn-phosphatidylcholine; PC-(O-16:1(1Z)/5-OH-5:0); PC-(P-16:0/5-OH-5:0); ChEBI 142763; reaction: NADPH + H+ + 1-O-(1Z-hexadecenyl)-2-(5-oxopentanoyl)-sn-glycero-3-phosphocholine <=> NADP + 1-O-(1Z-hexadecenyl)-2-(5-hydroxypentanoyl)-sn-glycero-3-phosphocholine (rxn54546)
1-O-hexadecyl-2-(5-oxopentanoyl)-sn-glycero-3-phosphocholine (cpd38289): formula C29H58NO8P, charge 0; SMILES CCCCCCCCCCCCCCCCOC[C@H](COP(=O)([O-])OCC[N+](C)(C)C)OC(=O)CCCC=O; InChIKey RRRUICADYFPTGA-MUUNZHRXSA-N; synonyms (2R)-3-(hexadecyloxy)-2-[(5-oxopentanoyl)oxy]propyl 2-(trimethylammonio)ethyl phosphate; 1-O-hexadecyl-2-(5-oxopentanoyl)-sn-phosphatidylcholine; 1-O-hexadecyl-2-(5-oxovaleroyl)-sn-glycero-3-phosphocholine; PC(O-16:0/5-oxo-5:0); ChEBI 142764; reaction: NADPH + H+ + 1-O-hexadecyl-2-(5-oxopentanoyl)-sn-glycero-3-phosphocholine <=> NADP + 1-O-hexadecyl-2-(5-hydroxypentanoyl)-sn-glycero-3-phosphocholine (rxn54547)
1-O-hexadecyl-2-(5-hydroxypentanoyl)-sn-glycero-3-phosphocholine (cpd38290): formula C29H60NO8P, charge 0; SMILES CCCCCCCCCCCCCCCCOC[C@H](COP(=O)([O-])OCC[N+](C)(C)C)OC(=O)CCCCO; InChIKey VHBPWHRLMCOWQC-MUUNZHRXSA-N; synonyms (2R)-3-(hexadecyloxy)-2-[(5-hydroxypentanoyl)oxy]propyl 2-(trimethylammonio)ethyl phosphate; 1-O-hexadecyl-2-(5-hydroxypentanoyl)-sn-phosphatidylcholine; 1-O-hexadecyl-2-(5-hydroxyvaleroyl)-sn-glycero-3-phosphocholine; PC(O-16:0/5-OH-5:0); ChEBI 142765; reaction: NADPH + H+ + 1-O-hexadecyl-2-(5-oxopentanoyl)-sn-glycero-3-phosphocholine <=> NADP + 1-O-hexadecyl-2-(5-hydroxypentanoyl)-sn-glycero-3-phosphocholine (rxn54547)
C-terminal Xaa-(2S)-2-hydroxyglycine residue (cpd38291): formula C4H7N2O4R2, charge 1; SMILES *[NH2+]C(*)C(=O)NC(=O)C(O)O; synonyms C-terminal Xaa-(2S)-hydroxyglycino residue; ChEBI 142768
(-)-vincadifformine (cpd38294): formula C21H27N2O2, charge 1; SMILES CC[C@]12CCC[NH+]3CC[C@]4(C(=C(C(=O)OC)C1)Nc1ccccc14)[C@@H]32; InChIKey GIGFIWJRTMBSRP-ACRUOGEOSA-O; synonyms (5alpha,12beta,19alpha)-3-(methoxycarbonyl)-2,3-didehydroaspidospermidin-9-ium; 6,7-dihydrotabersonine(1+); vincadifformine(1+); ChEBI 142771; reaction: O2 + (-)-vincadifformine + reduced [NADPH--hemoprotein reductase] <=> H2O + H+ + (-)-minovincinine + oxidized [NADPH--hemoprotein reductase] (rxn54978)
5'-end phopshomethylribonucleoside residue (cpd38296): formula C6H10O7PR2, charge -1; SMILES *O[C@H]1[C@@H](O)[C@H](*)O[C@@H]1COP(=O)([O-])OC; ChEBI 142776
5'-end bisphopshomethylribonucleoside residue (cpd38297): formula C7H13O7PR2, charge 0; SMILES *O[C@H]1[C@@H](O)[C@H](*)O[C@@H]1COP(=O)(OC)OC; ChEBI 142777
petrobactin (cpd38298): formula C34H51N6O11, charge 1; SMILES O=C(CC(O)(CC(=O)NCCC[NH2+]CCCCNC(=O)c1ccc(O)c(O)c1)C(=O)[O-])NCCC[NH2+]CCCCNC(=O)c1ccc(O)c(O)c1; InChIKey SESZZOOISCLDTE-UHFFFAOYSA-O; ChEBI 142778; reaction: N1-(3,4-dihydroxybenzoyl)-N8,N'8-citryl-bis(spermidine) + 3,4-dihydroxybenzoyl-[aryl-carrier protein] <=> H+ + petrobactin + holo-[aryl-carrier protein] (rxn55538)
5'-methyltriphosphate-guanosine-ribonucleotide residue (cpd38301): formula C16H21N5O20P4R2, charge -4; SMILES *O[C@H]1[C@@H](O)[C@H](*)O[C@@H]1COP(=O)([O-])O[C@H]1[C@@H](O)[C@H](n2cnc3c(=O)[nH]c(N)nc32)O[C@@H]1COP(=O)([O-])OP(=O)([O-])OP(=O)([O-])OC; ChEBI 142789
5-methyl-CMP (cpd38302): formula C10H14N3O8P, charge -2; SMILES Cc1cn([C@@H]2O[C@H](COP(=O)([O-])[O-])[C@@H](O)[C@H]2O)c(=O)nc1N; InChIKey NJQONZSFUKNYOY-JXOAFFINSA-L; synonyms m(5)CMP; ChEBI 142796; reaction: H2O + 5-methyl-CTP => PPi + H+ + 5-methyl-CMP (rxn54538)
a flavonol 7-O-(6-O-malonyl-beta-D-glucoside) (cpd38305): formula C24H13O12R7, charge -2; SMILES *c1cc(-c2oc3c(*)c(O[C@@H]4O[C@H](COC(=O)CC(=O)[O-])[C@@H](O)[C@H](O)[C@H]4O)c(*)c(*)c3c(=O)c2[O-])c(*)c(*)c1*; ChEBI 142805; reaction: Malonyl-CoA + a flavonol 7-O-beta-D-glucoside <=> CoA + a flavonol 7-O-(6-O-malonyl-beta-D-glucoside) (rxn54552)
dihexadecanoylglycerol (cpd38320): formula C19H36O4R2, charge 0; SMILES *OCC(COC(=O)CCCCCCCCCCCCCCC)O*; synonyms DG 16:0_16:0; dipalmitoylglycerol; glycerol dihexadecanoate; glycerol dipalmitate; ChEBI 142940; reaction: H2O + glycerol tripalmitate <=> H+ + Palmitate + dihexadecanoylglycerol (rxn54593)
1'-hydroxy-demethylspheroidene (cpd38331): formula C40H60O2, charge 0; SMILES CC(/C=C/C=C(C)/C=C/C=C(C)/C=C/CC(C)(C)O)=C\C=C\C=C(C)\C=C\C=C(/C)CC/C=C(\C)CCCC(C)(C)O; InChIKey QWBRVLJPJJNHCQ-SDTALWBMSA-N; synonyms (3E)-3,4-didehydro-1,1',2,2',7',8'-hexahydro-psi,psi-carotene-1,1'-diol; 1'-hydroxydemethylspheroidene; 1,1'-dihydroxy-demethylspheroidene; 1-OH-DMS; 1-OH-demethylspheroidene; ChEBI 143013; reaction: 1,1'-dihydroxy-1,1',2,2'-tetrahydroneurosporene + Sulfur-Acceptors <=> 2 H+ + Donor-H2 + 1'-hydroxy-demethylspheroidene (rxn54647)
[N-(C-5-[deoxy-beta-D-glucosyl]-2,3-dihydroxybenzoyl)-L-serine]3 (cpd38332): formula C48H58N3O31, charge -1; SMILES O=C(N[C@@H](COC(=O)[C@H](COC(=O)[C@H](CO)NC(=O)c1cc([C@@H]2O[C@H](CO)[C@@H](O)[C@H](O)[C@H]2O)cc(O)c1O)NC(=O)c1cc([C@@H]2O[C@H](CO)[C@@H](O)[C@H](O)[C@H]2O)cc(O)c1O)C(=O)[O-])c1cc([C@@H]2O[C@H](CO)[C@@H](O)[C@H](O)[C@H]2O)cc(O)c1O; InChIKey ZSWUFDUOFUXWEE-DXZSBXLRSA-M; synonyms triglucosyl-(2,3-dihydroxybenzoylserine)3; MetaCyc CPD-21588; ChEBI 143021; reaction: H2O + triglucosyl-enterobactin => H+ + [N-(C-5-[deoxy-beta-D-glucosyl]-2,3-dihydroxybenzoyl)-L-serine]3 (rxn54870)
N-(2,3-dihydroxybenzoyl)-L-seryl-[N-(C-5-[deoxy-beta-D-glucosyl]-2,3-dihydroxybenzoyl)-L-serine]2 (cpd38333): formula C42H48N3O26, charge -1; SMILES O=C(N[C@@H](COC(=O)[C@H](COC(=O)[C@H](CO)NC(=O)c1cccc(O)c1O)NC(=O)c1cc([C@@H]2O[C@H](CO)[C@@H](O)[C@H](O)[C@H]2O)cc(O)c1O)C(=O)[O-])c1cc([C@@H]2O[C@H](CO)[C@@H](O)[C@H](O)[C@H]2O)cc(O)c1O; InChIKey KOWIASWMTAELML-VUCKQUTDSA-M; synonyms O-3-{O-3-[N-(2,3-dihydroxybenzoyl)-C-5-deoxy-beta-D-glucosyl-L-seryl]-N-(2,3-dihydroxybenzoyl)-C-5-deoxy-beta-D-glucosyl-L-seryl}-N-(2,3-dihydroxybenzoyl)-L-serine; diglucosyl-(2,3-dihydroxybenzoylserine)3; salmochelin S2; MetaCyc CPD-21582; ChEBI 143022; reaction: H2O + diglucosyl-enterobactin => H+ + N-(2,3-dihydroxybenzoyl)-L-seryl-[N-(C-5-[deoxy-beta-D-glucosyl]-2,3-dihydroxybenzoyl)-L-serine]2 (rxn54869)
[N-(2,3-dihydroxybenzoyl)-L-seryl]2-N-(C-5-[deoxy-beta-D-glucosyl]-2,3-dihydroxybenzoyl)-L-serine (cpd38334): formula C36H38N3O21, charge -1; SMILES O=C(N[C@@H](COC(=O)[C@H](COC(=O)[C@H](CO)NC(=O)c1cccc(O)c1O)NC(=O)c1cccc(O)c1O)C(=O)[O-])c1cc([C@@H]2O[C@H](CO)[C@@H](O)[C@H](O)[C@H]2O)cc(O)c1O; InChIKey BVNRZRVHEIZRPP-AEZKMRPASA-M; synonyms O-3-{O-3-[N-(2,3-dihydroxybenzoyl)-L-seryl]-N-(2,3-dihydroxybenzoyl)-L-seryl}-N-(2,3-dihydroxy-5-C-deoxyglucosyl-benzoyl)-L-serine; monoglucosyl-(2,3-dihydroxybenzoylserine)3; MetaCyc CPD-21583; ChEBI 143023; reaction: H2O + monoglucosyl-enterobactin => H+ + [N-(2,3-dihydroxybenzoyl)-L-seryl]2-N-(C-5-[deoxy-beta-D-glucosyl]-2,3-dihydroxybenzoyl)-L-serine (rxn54868)
firefly D-sulfoluciferin (cpd38335): formula C11H6N2O6S3, charge -2; SMILES O=C([O-])[C@H]1CSC(c2nc3ccc(OS(=O)(=O)[O-])cc3s2)=N1; InChIKey LPKFAQWRYNJJRB-SSDOTTSWSA-L; synonyms (4S)-2-[6-(sulfonatooxy)-1,3-benzothiazol-2-yl]-4,5-dihydro-1,3-thiazole-4-carboxylate; D-luciferin O-sulfate; ChEBI 143025; reaction: 3-phosphoadenylylsulfate + Photinus luciferin <=> Adenosine 3-5-bisphosphate + H+ + firefly D-sulfoluciferin (rxn54641)
firefly L-sulfoluciferin (cpd38336): formula C11H6N2O6S3, charge -2; SMILES O=C([O-])[C@@H]1CSC(c2nc3ccc(OS(=O)(=O)[O-])cc3s2)=N1; InChIKey LPKFAQWRYNJJRB-ZETCQYMHSA-L; synonyms (4R)-2-[6-(sulfonatooxy)-1,3-benzothiazol-2-yl]-4,5-dihydro-1,3-thiazole-4-carboxylate; L-luciferin O-sulfate; ChEBI 143028; reaction: 3-phosphoadenylylsulfate + (4R)-2-(6-hydroxy-1,3-benzothiazol-2-yl)-4,5-dihydro-1,3-thiazole-4-carboxylate <=> Adenosine 3-5-bisphosphate + H+ + firefly L-sulfoluciferin (rxn54642)
D-maltobionate (cpd38338): formula C12H21O12, charge -1; SMILES O=C([O-])[C@H](O)[C@@H](O)[C@H](O[C@H]1O[C@H](CO)[C@@H](O)[C@H](O)[C@H]1O)[C@H](O)CO; InChIKey JYTUSYBCFIZPBE-QOKIMYEXSA-M; synonyms 4-O-(alpha-D-glucosyl)-D-gluconate; MetaCyc CPD-25263; ChEBI 143067; reaction: H2O + D-maltobiono-1,5-lactone => H+ + D-maltobionate (rxn54649)
lactobionate (cpd38340): formula C12H21O12, charge -1; SMILES O=C([O-])[C@H](O)[C@@H](O)[C@H](O[C@@H]1O[C@H](CO)[C@H](O)[C@H](O)[C@H]1O)[C@H](O)CO; InChIKey JYTUSYBCFIZPBE-AMTLMPIISA-M; synonyms 4-O-beta-D-galactopyranosyl-D-gluconate; lactobionic acid; MetaCyc CPD-25262; ChEBI 143069; reaction: H2O + lactobiono-1,5-lactone <=> H+ + lactobionate (rxn54651)
D-2-aminohexanoate (cpd38343): formula C6H13NO2, charge 0; SMILES CCCC[C@@H]([NH3+])C(=O)[O-]; InChIKey LRQKBLKVPFOOQJ-RXMQYKEDSA-N; synonyms (2R)-2-azaniumylhexanoate; D-2-aminohexanoic acid zwitterion; D-norleucine zwitterion; ChEBI 143080; reaction: L-Norleucine <=> D-2-aminohexanoate (rxn54660)
1-octadecanoyl-2-(9,10-epoxyoctadecanoyl)-sn-glycero-3-phospho-L-serine (cpd38344): formula C42H79NO11P, charge -1; SMILES CCCCCCCCCCCCCCCCCC(=O)OC[C@H](COP(=O)([O-])OC[C@H]([NH3+])C(=O)[O-])OC(=O)CCCCCCCC1OC1CCCCCCCC; InChIKey FWUHPCJHRCUGCZ-CUFWPVFCSA-M; synonyms 1-stearoyl-2-(9,10-epoxyoctadecanoyl)-sn-glycero-3-phosphoserine(1-); PS ox-18:0/18:1(1-); ChEBI 143087; reaction: H2O + 1-octadecanoyl-2-(9,10-epoxyoctadecanoyl)-sn-glycero-3-phospho-L-serine => H+ + cis-9,10-Epoxystearic acid + 1-octadecanoyl-sn-glycero-3-phosphoserine (rxn54652)
1-octadecanoyl-2-(10-hydroxyoctadecanoyl)-sn-glycero-3-phospho-L-serine (cpd38345): formula C42H81NO11P, charge -1; SMILES CCCCCCCCCCCCCCCCCC(=O)OC[C@H](COP(=O)([O-])OC[C@H]([NH3+])C(=O)[O-])OC(=O)CCCCCCCCC(O)CCCCCCCC; InChIKey QOQYXRDZQGUBRY-UTIJYACASA-M; synonyms 1-octadecanoyl-2-(10-hydroxyoctadecanoyl)-sn-glycero-3-phosphoserine(1-); PS hy-18:0/18:1(1-); ChEBI 143088; reaction: H2O + 1-octadecanoyl-2-(10-hydroxyoctadecanoyl)-sn-glycero-3-phospho-L-serine => H+ + 10-hydroxyoctadecanoate + 1-octadecanoyl-sn-glycero-3-phosphoserine (rxn54653)
1-hexadecanoyl-2-(10-hydroxyoctadecanoyl)-sn-glycero-3-phospho-L-serine (cpd38347): formula C40H77NO11P, charge -1; SMILES CCCCCCCCCCCCCCCC(=O)OC[C@H](COP(=O)([O-])OC[C@H]([NH3+])C(=O)[O-])OC(=O)CCCCCCCCC(O)CCCCCCCC; InChIKey IFRPSJGYJYXETK-FUYIYIERSA-M; synonyms 1-hexadecanoyl-2-(10-hydroxyoctadecanoyl)-sn-glycero-3-phosphoserine(1-); PS hy-16:0/18:1(1-); ChEBI 143094; reaction: H2O + 1-hexadecanoyl-2-(10-hydroxyoctadecanoyl)-sn-glycero-3-phospho-L-serine => H+ + 10-hydroxyoctadecanoate + 1-hexadecanoyl-sn-glycero-3-phospho-L-serine (rxn54654)
Gp(2'-5')Ap(3') (cpd38348): formula C20H23N10O14P2, charge -3; SMILES Nc1nc2c(ncn2[C@@H]2O[C@H](CO)[C@@H](O)[C@H]2OP(=O)([O-])OC[C@H]2O[C@@H](n3cnc4c(N)ncnc43)[C@H](O)[C@@H]2OP(=O)([O-])[O-])c(=O)[nH]1; InChIKey OVXKSNAROFCXFB-INFSMZHSSA-K; ChEBI 143098; reaction: H2O + Cyclic GMP-AMP <=> H+ + Gp(2'-5')Ap(3') (rxn54666)
S-(2-succinyl)-L-cysteine residue (cpd38351): formula C7H8NO5R2S, charge -1; SMILES *[NH2+][C@@H](CSC(CC(=O)[O-])C(=O)[O-])C(*)=O; ChEBI 143134
C-terminal glycine 3beta-cholesterol ester residue (cpd38352): formula C29H49NO2R, charge 1; SMILES *[NH2+]CC(=O)O[C@H]1CC[C@@]2(C)C(=CC[C@H]3[C@@H]4CC[C@H]([C@H](C)CCCC(C)C)[C@@]4(C)CC[C@@H]32)C1; synonyms Gly-cholesterol ester group; glycino cholesterol ester group; ChEBI 143135